Category: TPD52
Organism: Homo sapiens
Source: UniProt family, family

Members (4):
- TPD52, TPD52L1, TPD52L2, TPD52L3